Prothrombin (F2, UniProt P00734)

Organism: Homo sapiens
EC: 3.4.21.5

Reactions it takes part in
Prothrombin => Thrombin; catalysed by Prothrombinase complex